Drug: Isoetharine mesylate (USP)
KEGG drug D04626
Also called: Bronkometer (TN)

## Properties
* Formula: C13H21NO3. CH4SO3
* Exact mass: 335.1403
* Mol weight: 335.42

## Efficacy
* Bronchodilator, beta2-Adrenergic receptor agonist

## Targets
* ADRB2

## Pathways of the targets
* Calcium signaling pathway (hsa04020)
* cAMP signaling pathway (hsa04024)
* Neuroactive ligand-receptor interaction (hsa04080)

## Interactions
* Drug interaction

## Class
* Cardiovascular agent
* DG01456  Adrenergic receptor agonist
* DG01455  beta-Adrenergic receptor agonist
* DG01452  beta2-Adrenergic receptor agonist
* DG01951  Catecholamine adrenergic receptor agonist

## Classification
* Anatomical Therapeutic Chemical (ATC) classification > R RESPIRATORY SYSTEM > R03 DRUGS FOR OBSTRUCTIVE AIRWAY DISEASES > R03A ADRENERGICS, INHALANTS > R03AC Selective beta-2-adrenoreceptor agonists > R03AC07 Isoetarine
* Drug groups > Cardiovascular agent > DG01456  Adrenergic receptor agonist > DG01455  beta-Adrenergic receptor agonist > DG01452  beta2-Adrenergic receptor agonist > DG01234  Isoetharine
* Drug groups > Cardiovascular agent > DG01951  Catecholamine adrenergic receptor agonist > DG01234  Isoetharine
* Target-based classification of drugs > G Protein-coupled receptors > Rhodopsin family > Adrenaline > ADRB2

## Comment
* ATC code: R03AC07
* Chemical structure group: DG01234

## Cross-references
* CAS: 7279-75-6
* PubChem: 47206469
* LigandBox: D04626
* J-GLOBAL: J220.352I
